TOP2A homodimer
Homo sapiens, CORUM

The human type 2A topoisomerases (TOP2A) are essential enzymes that regulate DNA topology and chromosome organization. The human topoisomerase 2A (TOP2A) isoform is highly expressed during mitosis, essential for cell division and a biomarker for cell proliferation.

Functions: DNA topological change; chromosome organization; cell division
Drugs: Using enzyme inhibition experiments with topoisomerase 2A from human placenta, it was shown that doxorubicin inhibits the activity of the TOP2A homodimer (PMID: 11430001).
Cell line: in vitro
Purification: 3D electron microscopy
Reference: PMID 34016969

Subunits (1):
- TOP2A (DNA topoisomerase II alpha): DNA topoisomerase 2-alpha; 2 copies
